A KEGG ortholog group

[Pathways]
  MicroRNAs in cancer (map05206)

[Functional classification]
  KEGG Orthology (KO) > Brite Hierarchies > Protein families: signaling and cellular processes > Exosome
  KEGG Orthology (KO) > Brite Hierarchies > RNA family > Non-coding RNAs
  Exosome > Exosomal RNA > Exosomal RNA of breast milk
  Exosome > Exosomal RNA > Exosomal RNA of lung cancer cells
  Non-coding RNAs > Other eukaryotic RNA > Micro RNA

This ortholog is microRNA 192.
KEGG ortholog K17131
Symbol: MIR192

[Genes in model organisms]
  Homo sapiens (human): MIR192
  Mus musculus (house mouse): Mir192
  Rattus norvegicus (rat): Mir192
  Danio rerio (zebrafish): mir192

[References]
  Khella HW et al. miR-192, miR-194 and miR-215: a convergent microRNA network suppressing tumor progression in renal cell carcinoma. Carcinogenesis 34:2231-9 (2013) PMID:23715501
